Curated chemical-gene interactions, Comparative Toxicogenomics Database
Organism: Apis mellifera

The compound results in increased expression of mRNA:
- PKA-C1, PKA-R1 (PMID 31813703)

Effects on cell and tissue processes:
- the compound results in decreased antennal morphogenesis, in Arthropod Antennae (PMID 31813703)
- the compound results in decreased host-mediated regulation of intestinal microbiota composition, in Gastrointestinal Tract (PMID 30249635)
- [the compound co-treated with acephate] results in increased negative regulation of hydrolase activity, in Intestines (PMID 29563044)
- [[the compound co-treated with acephate] results in increased negative regulation of hydrolase activity] which results in decreased hydrolysis of alpha-naphthyl acetate, in Intestines (PMID 29563044)

Compound: Glyphosate (MeSH D000097797)
